Pathway figure: Endothelial insulin signaling and the associated consequences in health (A) and diabetes (B)
Paper: Microvascular Skeletal-Muscle Crosstalk in Health and Disease. Gerald J. Pepe, et al. Int J Mol Sci. 2023 Jul;24(13). PMC10341943, F6
Candidate Homo sapiens genes, from OCR of the figure and alias matching: IARS1, IRS1, IRS2, IRS4, MAP2K7, MAP2K1, MAP2K2, PIK3CA, PIK3CB, PIK3CD, PIK3CG, PIK3R3, PIK3R4, PIK3R5, PIK3R6, PIK3R1, PIK3R2, MAPK1, MAPK3, MAPK11, MAPK12, MAPK13, MAPK14, MAPK8, MAPK9, MAPK10, AKT1, AKT2, AKT3, NOS3, ENO4, EDN1, VCAM1, ICAM1, FUT3

Caption: Endothelial insulin signaling and the associated consequences in health (A) and diabetes (B). In non-diabetic/healthy individuals, insulin binds to its membrane receptor to preferentially activate, via the insulin receptor substrate (IRS), the phosphatidyl inositol 3-kinase (PI3-K) pathway leading to the induction of endothelial nitric oxide synthase (eNOS), increased production of nitric oxide (NO) and vascular smooth muscle (VSMC) dilation. In diabetes, insulin-induced activation of PI3-kinase and NO production is compromised whereas induction of MAP-kinase is maintained, leading to production of endothlin-1 (ET-1), VSMC constriction and decreased myofiber perfusion and hypertension. From Love et al., 2021 [54]
